Pathway figure: Protein Kinases: Potential Drug Targets Against Schistosoma japonicum
Paper: Protein Kinases: Potential Drug Targets Against Schistosoma japonicum . Kaijuan Wu, et al. Front Cell Infect Microbiol. 2021;11:691757. PMC8282181, F4
Possible Homo sapiens genes, matched automatically to the figure's text: GRB2, CDC42, TNF, TRAF2

Caption: MAPK signaling cascades in Schistosoma japonicum. Three signaling pathways were predicted: ERK pathway, JNK pathway, and p38 pathway. They can be classified into three kinase modules including a MAPK, a MAPK kinase (MAP2K/MKK) and a MAPK kinase kinase (MAP3K/MKKK). The proteins shown in white have not (yet) been identified in S. japonicum. UVw, heat shock, inflammatory factors, and cellular stresses can advance the activation of different MAPK pathways, which in turn phosphorylate downstream molecules.
